Complex: Coagulation factor Xa complex
Organism: Homo sapiens
Complex Portal accession: CPX-6215
Also called: FX complex; Coagulation factor F10 complex; FXa complex
Assembly: Heterodimer

A serine-type endopeptidase complex of the common blood coagulation pathway. Cleaves Arg-|-Thr and then Arg-|-Ile bonds in prothrombin (P00734) by limited proteolysis to form thrombin (CPX-6222) and contributes to factor VIIa-TF complex (CPX-2808) activation. While factor Xa is constitutively active, it is 300,000-fold more active when bound to factor Va (CPX-6216). The coagulation pathway is terminated when fibrinogen is cleaved to fibrin which in turn polymerizes to produce a clot. Its zymogen form is activated by limited proteolysis by factor VIIa-TF complex and factor VIIIa-IXa complex (CPX-6204) to form active factor Xa. Inhibited by antithrombin (SERPINC1, P01008).

Gene Ontology: membrane (GO:0016020); calcium ion binding (GO:0005509); serine-type endopeptidase complex (GO:1905370); zymogen activation (GO:0031638); extracellular space (GO:0005615); blood coagulation, common pathway (GO:0072377); serine-type endopeptidase activity (GO:0004252); proteolysis (GO:0006508)

Components:
F10 processed chain (Coagulation factor X, UniProt P00742-PRO_0000027788), 1 copy
F10 processed chain (Coagulation factor X, UniProt P00742-PRO_0000027789), 1 copy

Disease: Factor X deficiency [MONDO:0002247]: a coagulation disorder characterized by the partial or complete absence of factor X activity in the blood.
EC: 3.4.21.6
Reactome: R-HSA-159785, R-HSA-140739, R-HSA-140649, R-HSA-140689
PDB structures: 3q3k
Evidence: physical interaction evidence used in manual assertion (ECO:0000353); wwpdb:3q3k
References: PMID 14982929, PMID 12524220, PMID 21345673